Jak1: innate immunity interactions
Curated in InnateDB. Organism: Mus musculus.

- Complex of 3 interactors (physical association). anti bait coimmunoprecipitation, thymocyte, PMID 10702271
- Complex of 3 interactors (physical association). coimmunoprecipitation, lymphocyte, bone marrow cell line, PMID 11160325
- Csf2rb physically interacts with Jak1 (physical interaction). coimmunoprecipitation, pro-B cell, peripheral blood, PMID 15988755
- Elp2 physically interacts with Jak1 (physical interaction). coimmunoprecipitation, myeloblast, myelocytic leukemia cell line, PMID 10954736; gst pull down, myeloblast, myelocytic leukemia cell line, PMID 10954736
- Il13ra1 interacts with Jak1 (physical association). coimmunoprecipitation, PMID 10409622
- Il2rb physically interacts with Jak1 (physical interaction). coimmunoprecipitation, fibroblast, PMID 9520455
- Il3ra physically interacts with Jak1 (physical interaction). coimmunoprecipitation, pro-B cell, peripheral blood, PMID 15988755
- Irs2 physically interacts with Jak1 (physical interaction; Jak1 as enzyme, Irs2 as enzyme target). protein kinase assay, fibroblast, PMID 9492017
- Jak1 interacts with Il4ra (physical association). anti bait coimmunoprecipitation, T-helper 2 cell, PMID 7929391
- Jak1 interacts with Irs1 (physical association). anti bait coimmunoprecipitation, T-helper 2 cell, PMID 7929391; anti bait coimmunoprecipitation, T cell, lymphoid cell line, PMID 7544789
- Jak2 physically interacts with Jak1 (physical interaction; Jak1 as enzyme, Jak2 as enzyme target). in-gel kinase assay, kidney, PMID 12351625
- Mcm3ap interacts with Jak1 (physical association). coimmunoprecipitation, germinal center B cell, lymphoma cell line, PMID 19181385
- PTPN11 physically interacts with Jak1 (physical interaction). coimmunoprecipitation, fibrosarcoma cell line, PMID 9794795
- Phosphorylation of Il13ra1 by Jak1 (phosphorylation reaction; Jak1 as enzyme, Il13ra1 as enzyme target). protein kinase assay, PMID 10409622
- Phosphorylation of Jak3 by Jak1 (phosphorylation; Jak1 as enzyme, Jak3 as enzyme target). in-gel kinase assay, kidney, PMID 12351625
- Phosphorylation of Jak1 by Jak3 (phosphorylation; Jak3 as enzyme, Jak1 as enzyme target). in-gel kinase assay, kidney, PMID 12351625
- Phosphorylation of Jak1 by Jak1 (phosphorylation reaction; Jak1 as enzyme, Jak1 as enzyme target). protein kinase assay, T cell, lymphoid cell line, PMID 7544789
- Phosphorylation of Jak1 by Jak1 (phosphorylation; Jak1 as enzyme, Jak1 as enzyme target). in-gel kinase assay, PMID 7657660; in-gel kinase assay, kidney, PMID 12351625
- Phosphorylation of Irs1 by Jak1 (phosphorylation reaction; Jak1 as enzyme, Irs1 as enzyme target). protein kinase assay, PMID 7544789
- Phosphorylation of IL2RB by Jak1 (phosphorylation; Jak1 as enzyme, IL2RB as enzyme target). protein kinase assay, epithelial cell, cervical cancer cell line, PMID 8700888
- Phosphorylation of SOCS3 by Jak1 (phosphorylation; Jak1 as enzyme, SOCS3 as enzyme target). in-gel kinase assay, kidney cell line, PMID 10373548
- Prmt5 interacts with Jak1 (physical association). coimmunoprecipitation, germinal center B cell, lymphoma cell line, PMID 19181385
- SOCS3 physically interacts with Jak1 (physical interaction). coimmunoprecipitation, kidney cell line, PMID 10373548